Relations of Homo sapiens UNC79 in Comparative Toxicogenomics Database, through Pathway Commons
This database curates links between chemicals and genes. Its gene-to-gene pairs are inferred by rule, often only because both genes are linked to the same chemical, so the cited papers may not show a direct effect.

UNC79 has its expression controlled by NOG [PMID 27188386].
UNC79 is affected by Diallyl sulfide [PMID 36758788]; aflatoxin B1 [PMID 27153756]; benzo[a]pyrene [PMID 27901495]; benzo[e]pyrene [PMID 30157460]; bisphenol A [PMID 28505145, 31601247]; copper(II) chloride [PMID 34921933]; diallyl disulfide [PMID 36758788]; dorsomorphin [PMID 27188386]; entinostat [PMID 27188386]; fulvestrant [PMID 31601247]; methapyrilene [PMID 30157460]; perfluorooctanoic acid [PMID 36326898]; sunitinib [PMID 31533062]; urethane [PMID 28818685]; valproic acid [PMID 25979313, 29154799]; vorinostat [PMID 27188386].